Data on one enzyme class from the literature (BRENDA)
Reaction: ATP + alpha-tubulin + L-glutamate = L-glutamyl-alpha-tubulin + ADP + phosphate
Substrates and products in Tetrahymena thermophila: ATP + alpha-tubulin + L-glutamate -> L-glutamyl-alpha-tubulin + ADP + phosphate [Wloga 2008]
Function in Tetrahymena thermophila: physiological function (Ttll1p glutamylase preferentially modifies alpha-tubulin. It shows a chain-initiating activity. The spatial restriction of modifying enzymes TTLL1 and TTLL9 appears to be a major mechanism that drives differential glutamylation at the subcellular level. Disruption of the isoforms TTLL1 and TTLL9 genes decreases the rates of cell multiplication and phagocytosis. Cells lacking both genes have fewer cortical microtubules and show defects in the maturation of basal bodies. In the TTLL1 and TTLL9 double knockout, a decrease in the levels of glutamylation on alpha-tubulin occurs) [Wloga 2008]; physiological function (Ttll9 glutamylase preferentially modifies alpha-tubulin. It has primarily a chain-elongating activity. The spatial restriction of modifying enzymes TTLL1 and TTLL9 appears to be a major mechanism that drives differential glutamylation at the subcellular level. Disruption of the isoforms TTLL1 and TTLL9 genes decreases the rates of cell multiplication and phagocytosis. Cells lacking both genes have fewer cortical microtubules and show defects in the maturation of basal bodies. In the TTLL1 and TTLL9 double knockout, a decrease in the levels of glutamylation on alpha-tubulin occurs) [Wloga 2008]
Localisation in Tetrahymena thermophila: cilium (main localization, GFP-tagged recombinant protein) [Wloga 2008]; flagellar basal body (Ttll1 localizes primarily to the basal bodies of oral and somatic cilia) [Wloga 2008]
pH optimum in Tetrahymena thermophila: 9 (assay at) [Wloga 2008]
Temperature optimum in Tetrahymena thermophila: 30 °C (assay at) [Wloga 2008]
Temperature range in Tetrahymena thermophila: 30 °C (assay at) [Wloga 2008]
Cloning in Tetrahymena thermophila: expression of GFP-tagged protein in Tetrahymena thermophila [Wloga 2008]
Purification in Tetrahymena thermophila: partial purification of recombinant GFP-tagged Ttll1 and GFP-tagged Ttll9 [Wloga 2008]
Substrates and products in Tetrahymena thermophila SB210: ATP + alpha-tubulin + L-glutamate -> L-glutamyl-alpha-tubulin + ADP + phosphate [Wloga 2008]

Enzyme: EC 6.3.2.B3: tubulin-glutamate ligase.
Class: Ligases > Forming carbon-nitrogen bonds > Acid—amino-acid ligases (peptide synthases)
Synonyms: alpha-tubulin-preferring glutamyl ligase, More, TTL domain protein, Ttll1p, Ttll9p, tubulin glutamylase, tubulin tyrosine ligase domain protein
Protein in Tetrahymena thermophila: TTHERM_00773080 (I7MCG4), Ttll1 (Q23SI8) [Wloga 2008]
Names used in Tetrahymena thermophila: alpha-tubulin polyglutamylase [Wloga 2008]; TTHERM_00773080 [Wloga 2008]; TTL domain protein [Wloga 2008]; TTLL1 [Wloga 2008]; TTLL9 [Wloga 2008]; tubulin glutamylase [Wloga 2008]; tubulin tyrosine ligase domain protein [Wloga 2008]
Protein in Tetrahymena thermophila SB210: TTHERM_00773080 (I7MCG4), Ttll1 (Q23SI8) [Wloga 2008]

References:
[Wloga 2008] Wloga, D.; Rogowski, K.; Sharma, N.; van Dijk, J.; Janke, C.; Edde, B.; Bre, M.-H.; Levilliers, N.; Redeker, V.; Duan, J.; Gorovsky, M.A.; Jerka-Dziadosz, M.; Gaertig, J. Glutamylation on alpha-tubulin is not essential but affects the assembly and functions of a subset of microtubules in Tetrahymena thermophila (2008), Eukaryot. Cell, 7, 1362-1372 .